MNXR156017: Sphingosine N-acyltransferase

Reaction: N-(tetracosanoyl)-sphinganine + CoA = tetracosanoyl-CoA + sphinganine
Not balanced or not checked.

The same reaction in each source database:
- BiGG DSAT_lignocoa (Sphingosine N-acyltransferase): Coenzyme A + H+ + N-(tetracosanoyl)-sphinganine = Sphinganine C18H40NO2 + Lignocericyl coenzyme A
